# 1-phosphatidylinositol-4,5-bisphosphate phosphodiesterase beta-1 (gene PLCB1, UniProt P10894, BMDBP00072)

Organism: Bos taurus
Type: enzyme
EC: 3.1.4.11
General function: Cell cycle control, cell division, chromosome partitioning
Specific function: The production of the second messenger molecules diacylglycerol (DAG) and inositol 1,4,5-trisphosphate (IP3) is mediated by activated phosphatidylinositol-specific phospholipase C enzymes.

## Associated metabolites
Inositol 1,4,5-trisphosphate

## Pathways
Activation of PKC Through G Protein-Coupled Receptor (SMP0108001); Cadmium Induces DNA Synthesis and Proliferation in Macrophages (SMP0108212); G-Protein Signaling Through Tubby Proteins (SMP0120943); GnRH Signaling Pathway (SMP0120925); Histamine H1 Receptor Activation (SMP0108002); Muscle/Heart Contraction (SMP0119378); Phosphatidylinositol Phosphate Metabolism (SMP0087258); Phospholipase C Signaling Pathway (SMP0100480); Phospholipase C Signaling Pathway (SMP0108209); Succinate Signalling During Inflammation (SMP0120886)